Mir190a (MGI:MGI:2676854)
GO-CAM causal activity model. Organism: Mus musculus.

Annotated activities:
- Mir190a acts causally upstream of or within cellular response to leukemia inhibitory factor [PMID 20439489]